Enzyme: bile-salt sulfotransferase
EC 2.8.2.14
Class: Transferases > Transferring sulfur-containing groups > Sulfotransferases
Systematic name: 3'-phosphoadenylyl-sulfate:glycolithocholate sulfonotransferase
Also called: BAST I; bile acid:3'-phosphoadenosine-5'-phosphosulfate sulfotransferase; bile salt:3'phosphoadenosine-5'-phosphosulfate:sulfotransferase; bile acid sulfotransferase I; glycolithocholate sulfotransferase; 3'-phosphoadenylyl-sulfate:glycolithocholate sulfotransferase

Reaction:
(1) 3'-phosphoadenylyl sulfate + glycolithocholate = adenosine 3',5'-bisphosphate + glycolithocholate 3-sulfate
(2) 3'-phosphoadenylyl sulfate + taurolithocholate = adenosine 3',5'-bisphosphate + taurolithocholate sulfate

Reactions in KEGG:
Cholesterol + 3'-Phosphoadenylyl sulfate <=> Cholesterol sulfate + Adenosine 3',5'-bisphosphate (R08977)
Pregnenolone + 3'-Phosphoadenylyl sulfate <=> 3beta-Hydroxypregn-5-en-20-one sulfate + Adenosine 3',5'-bisphosphate (R08978)
7-Hydroxymethyl-12-methylbenz[a]anthracene + 3'-Phosphoadenylyl sulfate <=> 7-Hydroxymethyl-12-methylbenz[a]anthracene sulfate + Adenosine 3',5'-bisphosphate (R09444)
3'-Phosphoadenylyl sulfate + Glycolithocholate <=> Adenosine 3',5'-bisphosphate + Sulfoglycolithocholate (R07287)
3'-Phosphoadenylyl sulfate + Taurolithocholate <=> Adenosine 3',5'-bisphosphate + Taurolithocholate sulfate (R03987)

Substrates:
3'-phosphoadenylyl sulfate; glycolithocholate; taurolithocholate

Products:
adenosine 3',5'-bisphosphate; glycolithocholate 3-sulfate; taurolithocholate sulfate

Pathways:
Metabolism of xenobiotics by cytochrome P450 (map00980)

Comment:
The formation of sulfate esters of bile acids is an essential step in the prevention of toxicity by monohydroxy bile acids in many species [3]. This enzyme is both a bile salt and a 3-hydroxysteroid sulfotransferase. In addition to the 5beta-bile acid glycolithocholate, deoxycholate, 3beta-hydroxy-5-cholenoate and dehydroepiandrosterone (3beta-hydroxyandrost-5-en-17-one) also act as substrates [see also EC 2.8.2.2 (alcohol sulfotransferase) and EC 2.8.2.34 (glycochenodeoxycholate sulfotransferase)]. May be identical to EC 2.8.2.2 [3].

Orthologs:
bile-salt sulfotransferase (SULT2A, K11822): human SULT2A1

History:
EC 2.8.2.14 created 1978, modified 2005

References:
Chen LJ et al. Enzymatic sulfation of bile salts. Partial purification and characterization of an enzyme from rat liver that catalyzes the sulfation of bile salts. Biochim Biophys Acta 480:219-27 (1977) PMID:831833
Barnes S et al. Evidence for an ordered reaction mechanism for bile salt: 3'phosphoadenosine-5'-phosphosulfate: sulfotransferase from rhesus monkey liver that catalyzes the sulfation of the hepatotoxin glycolithocholate. J Lipid Res 27:1111-23 (1986) PMID:3470420
Barnes S et al. Bile acid sulfotransferase I from rat liver sulfates bile acids and 3-hydroxy steroids: purification, N-terminal amino acid sequence, and kinetic properties. J Lipid Res 30:529-40 (1989) PMID:2754334
Russell DW. The enzymes, regulation, and genetics of bile acid synthesis. Annu Rev Biochem 72:137-74 (2003) PMID:12543708
